# CDK18
Type: protein
Organism: Homo sapiens
Identifier: Q07002
Protein name: Cyclin-dependent kinase 18

Curated causal relations that act on it:
PKA (protein family: PRKACA, PRKACG, PRKACB) up-regulates the activity of CDK18 by phosphorylation at Ser14 (KNFKRRFsLSVPRTE).
  Evidence (PMID 28361970): We previously revealed that PCTK3 is activated by two pathways: interaction with cytoplasmic cyclin A and phosphorylation at Ser-12 by protein kinase A (PKA)12. Activated PCTK3 phosphorylates retinoblastoma protein (Rb) in vitro.

PRKACA (cAMP-dependent protein kinase catalytic subunit alpha) up-regulates the activity of CDK18 by phosphorylation at Ser14 (KNFKRRFsLSVPRTE).
  Evidence (PMID 28361970): We previously revealed that PCTK3 is activated by two pathways: interaction with cytoplasmic cyclin A and phosphorylation at Ser-12 by protein kinase A (PKA)12. Activated PCTK3 phosphorylates retinoblastoma protein (Rb) in vitro.